Compound: AB-PINACA
KEGG compound C22704
Also called: N-[(2S)-1-Amino-3-methyl-1-oxobutan-2-yl]-1-pentyl-1H-indazole-3-carboxamide

Properties
  Formula: C18H26N4O2
  Exact mass: 330.2056
  Mol weight: 330.42

Classification
  Narcotics and psychotropics in Japan [br08308.html] > Narcotics by Cabinet Order Article 1 (163 substances)

Cross-references
  CAS: 1445752-09-9
  PubChem: 497620059
